# UBA3-ULA1 E1 enzyme
Organism: Saccharomyces cerevisiae S288C
Complex Portal accession: CPX-1414

E1 enzyme complex that activates the Ubiquitin-like protein modifier RUB1 (Q03919) by adenylating its C-terminal glycine residue using ATP, then linking this residue to the side chain of the catalytic cysteine of UBA3 (Cys-168), yielding NEDD8-UBA3. This is conjugated by the E2 UBC12 (P52491) to a single site in the carboxyl termini of cullins, a family of hydrophobic proteins providing a scaffold for E3 ubiquitin ligases, thus modulating the E3 enzymatic activity.

Gene Ontology: NEDD8 activating enzyme activity (GO:0019781); protein neddylation (GO:0045116); ATP binding (GO:0005524); ubiquitin activating enzyme complex (GO:0120123)

Components:
- ULA1 (NEDD8-activating enzyme E1 regulatory subunit, UniProt Q12059)
- UBA3 (NEDD8-activating enzyme E1 catalytic subunit, UniProt Q99344)

EC: 6.3.2
Evidence: physical interaction evidence used in manual assertion (ECO:0000353); intact:EBI-803524